Organism: Homo sapiens
Modification: post translational modification

Substrates and sites (the sources may list a subunit or partner of the modifying enzyme):
HMGCS2: Lys83 [SIGNOR; PMID 24315375]; Lys310 [SIGNOR; PMID 24315375]
SHMT2: Lys280 [SIGNOR; PMID 34929314]

Enzyme: SIRT5
Protein name: NAD-dependent protein deacylase sirtuin-5, mitochondrial